4-(6-bromo-1,3-benzodioxol-5-yl)-3a,4,5,9b-3H-cyclopenta(c)quinoline
Mus musculus, Comparative Toxicogenomics Database, MeSH C568862

4-(6-bromo-1,3-benzodioxol-5-yl)-3a,4,5,9b-3H-cyclopenta(c)quinoline results in decreased expression of protein:
- Hsd3b1, Lhcgr, Map1lc3b, Plin1 (PMID 31126612)
- Gper1, Itpr1, Nos3 (PMID 31981723)

4-(6-bromo-1,3-benzodioxol-5-yl)-3a,4,5,9b-3H-cyclopenta(c)quinoline results in decreased expression of mRNA:
- Calm1, Gper1, Myh7b, Nos3 (PMID 31981723)

4-(6-bromo-1,3-benzodioxol-5-yl)-3a,4,5,9b-3H-cyclopenta(c)quinoline affects the localization of protein:
- Esrrb, Esrrg (PMID 31126612)

Interactions in context:
- 4-(6-bromo-1,3-benzodioxol-5-yl)-3a,4,5,9b-3H-cyclopenta(c)quinoline inhibits the reaction [bisphenol S results in increased expression of AGRP mRNA] (PMID 35569583)
- 4-(6-bromo-1,3-benzodioxol-5-yl)-3a,4,5,9b-3H-cyclopenta(c)quinoline inhibits the reaction [tetrachlorodian results in increased expression of AKT1 mRNA] (PMID 37992829)
- 4-(6-bromo-1,3-benzodioxol-5-yl)-3a,4,5,9b-3H-cyclopenta(c)quinoline inhibits the reaction [1-(4-(6-bromobenzo(1,3)dioxol-5-yl)-3a,4,5,9b-tetrahydro-3H-cyclopenta(c)quinolin-8-yl)ethanone inhibits the reaction [Oxygen results in increased expression of ATF6 protein]] (PMID 32996202)
- 4-(6-bromo-1,3-benzodioxol-5-yl)-3a,4,5,9b-3H-cyclopenta(c)quinoline inhibits the reaction [1-(4-(6-bromobenzo(1,3)dioxol-5-yl)-3a,4,5,9b-tetrahydro-3H-cyclopenta(c)quinolin-8-yl)ethanone inhibits the reaction [Oxygen results in increased expression of EIF2AK3 protein]] (PMID 32996202)
- 4-(6-bromo-1,3-benzodioxol-5-yl)-3a,4,5,9b-3H-cyclopenta(c)quinoline inhibits the reaction [1-(4-(6-bromobenzo(1,3)dioxol-5-yl)-3a,4,5,9b-tetrahydro-3H-cyclopenta(c)quinolin-8-yl)ethanone inhibits the reaction [Oxygen results in increased expression of ERN1 protein]] (PMID 32996202)
- 4-(6-bromo-1,3-benzodioxol-5-yl)-3a,4,5,9b-3H-cyclopenta(c)quinoline inhibits the reaction [bisphenol A results in increased phosphorylation of ESR1 protein] (PMID 21813366)
- 4-(6-bromo-1,3-benzodioxol-5-yl)-3a,4,5,9b-3H-cyclopenta(c)quinoline inhibits the reaction [tetrachlorodian results in increased expression of FSHR mRNA] (PMID 37992829)
- 4-(6-bromo-1,3-benzodioxol-5-yl)-3a,4,5,9b-3H-cyclopenta(c)quinoline inhibits the reaction [bisphenol AF results in increased expression of GPER1 mRNA] (PMID 31981723)
- 4-(6-bromo-1,3-benzodioxol-5-yl)-3a,4,5,9b-3H-cyclopenta(c)quinoline inhibits the reaction [bisphenol AF results in increased expression of GPER1 protein] (PMID 31981723)
- 4-(6-bromo-1,3-benzodioxol-5-yl)-3a,4,5,9b-3H-cyclopenta(c)quinoline inhibits the reaction [tetrachlorodian results in increased expression of GPER1 mRNA] (PMID 37992829)
- 4-(6-bromo-1,3-benzodioxol-5-yl)-3a,4,5,9b-3H-cyclopenta(c)quinoline inhibits the reaction [IGF1 protein inhibits the reaction [1-Methyl-4-phenyl-1,2,3,6-tetrahydropyridine results in increased expression of NOS2 mRNA]] (PMID 33035625)
- 4-(6-bromo-1,3-benzodioxol-5-yl)-3a,4,5,9b-3H-cyclopenta(c)quinoline inhibits the reaction [IGF1 protein inhibits the reaction [1-Methyl-4-phenyl-1,2,3,6-tetrahydropyridine results in increased expression of NOS2 protein]] (PMID 33035625)
- 4-(6-bromo-1,3-benzodioxol-5-yl)-3a,4,5,9b-3H-cyclopenta(c)quinoline inhibits the reaction [IGF1 protein inhibits the reaction [1-Methyl-4-phenyl-1,2,3,6-tetrahydropyridine results in increased expression of PTGS2 mRNA]] (PMID 33035625)
- 4-(6-bromo-1,3-benzodioxol-5-yl)-3a,4,5,9b-3H-cyclopenta(c)quinoline inhibits the reaction [IGF1 protein inhibits the reaction [1-Methyl-4-phenyl-1,2,3,6-tetrahydropyridine results in increased expression of PTGS2 protein]] (PMID 33035625)
- 4-(6-bromo-1,3-benzodioxol-5-yl)-3a,4,5,9b-3H-cyclopenta(c)quinoline inhibits the reaction [tetrachlorodian results in increased expression of LHR mRNA] (PMID 37992829)
- [4-(6-bromo-1,3-benzodioxol-5-yl)-3a,4,5,9b-3H-cyclopenta(c)quinoline co-treated with 1,3-bis(4-hydroxyphenyl)-4-methyl-5-(4-(2-piperidinylethoxy)phenol)-1H-pyrazole co-treated with 4-(2-phenyl-5,7-bis(trifluoromethyl)pyrazolo(1,5-a)pyrimidin-3-yl)phenol] inhibits the reaction [Dieldrin results in increased phosphorylation of MAPK1 protein] (PMID 21278053)
- 4-(6-bromo-1,3-benzodioxol-5-yl)-3a,4,5,9b-3H-cyclopenta(c)quinoline inhibits the reaction [Dieldrin results in increased phosphorylation of MAPK1 protein] (PMID 21278053)
- 4-(6-bromo-1,3-benzodioxol-5-yl)-3a,4,5,9b-3H-cyclopenta(c)quinoline inhibits the reaction [tetrachlorodian results in increased expression of MAPK1 mRNA] (PMID 37992829)
- [4-(6-bromo-1,3-benzodioxol-5-yl)-3a,4,5,9b-3H-cyclopenta(c)quinoline co-treated with 1,3-bis(4-hydroxyphenyl)-4-methyl-5-(4-(2-piperidinylethoxy)phenol)-1H-pyrazole co-treated with 4-(2-phenyl-5,7-bis(trifluoromethyl)pyrazolo(1,5-a)pyrimidin-3-yl)phenol] inhibits the reaction [Dieldrin results in increased phosphorylation of MAPK3 protein] (PMID 21278053)
- 4-(6-bromo-1,3-benzodioxol-5-yl)-3a,4,5,9b-3H-cyclopenta(c)quinoline inhibits the reaction [Dieldrin results in increased phosphorylation of MAPK3 protein] (PMID 21278053)
- 4-(6-bromo-1,3-benzodioxol-5-yl)-3a,4,5,9b-3H-cyclopenta(c)quinoline inhibits the reaction [tetrachlorodian results in increased expression of MAPK3 mRNA] (PMID 37992829)
- 4-(6-bromo-1,3-benzodioxol-5-yl)-3a,4,5,9b-3H-cyclopenta(c)quinoline inhibits the reaction [tetrachlorodian results in increased expression of MAPK6 mRNA] (PMID 37992829)
- 4-(6-bromo-1,3-benzodioxol-5-yl)-3a,4,5,9b-3H-cyclopenta(c)quinoline inhibits the reaction [tetrachlorodian results in increased expression of MAPK8 mRNA] (PMID 37992829)
- 4-(6-bromo-1,3-benzodioxol-5-yl)-3a,4,5,9b-3H-cyclopenta(c)quinoline inhibits the reaction [bisphenol AF affects the expression of MYH7B mRNA] (PMID 31981723)
- 4-(6-bromo-1,3-benzodioxol-5-yl)-3a,4,5,9b-3H-cyclopenta(c)quinoline inhibits the reaction [bisphenol AF affects the expression of MYH7B protein] (PMID 31981723)
- 4-(6-bromo-1,3-benzodioxol-5-yl)-3a,4,5,9b-3H-cyclopenta(c)quinoline affects the reaction [bisphenol A affects the expression of NPY mRNA] (PMID 32960947)
- 4-(6-bromo-1,3-benzodioxol-5-yl)-3a,4,5,9b-3H-cyclopenta(c)quinoline inhibits the reaction [bisphenol A results in increased expression of WDR5 protein] (PMID 33022573)

Effects on cell and tissue processes:
- 4-(6-bromo-1,3-benzodioxol-5-yl)-3a,4,5,9b-3H-cyclopenta(c)quinoline inhibits the reaction [1-(4-(6-bromobenzo(1,3)dioxol-5-yl)-3a,4,5,9b-tetrahydro-3H-cyclopenta(c)quinolin-8-yl)ethanone inhibits the reaction [Oxygen results in increased apoptotic process]], in Retina, Astrocytes, Cells, Cultured (PMID 32996202)
- 4-(6-bromo-1,3-benzodioxol-5-yl)-3a,4,5,9b-3H-cyclopenta(c)quinoline inhibits the reaction [1-(4-(6-bromobenzo(1,3)dioxol-5-yl)-3a,4,5,9b-tetrahydro-3H-cyclopenta(c)quinolin-8-yl)ethanone inhibits the reaction [Oxygen results in increased autophagy]], in Retina, Astrocytes, Cells, Cultured (PMID 32996202)
- [4-(6-bromo-1,3-benzodioxol-5-yl)-3a,4,5,9b-3H-cyclopenta(c)quinoline co-treated with bisphenol A] results in decreased cAMP biosynthetic process, in Leydig Cells, Cell Line (PMID 31126612)
- [4-(6-bromo-1,3-benzodioxol-5-yl)-3a,4,5,9b-3H-cyclopenta(c)quinoline co-treated with Estradiol] results in increased cAMP biosynthetic process, in Leydig Cells, Cell Line (PMID 31126612)
- 4-(6-bromo-1,3-benzodioxol-5-yl)-3a,4,5,9b-3H-cyclopenta(c)quinoline inhibits the reaction [1-(4-(6-bromobenzo(1,3)dioxol-5-yl)-3a,4,5,9b-tetrahydro-3H-cyclopenta(c)quinolin-8-yl)ethanone inhibits the reaction [Oxygen results in decreased cellular metabolic process]], in Retina, Astrocytes, Cells, Cultured (PMID 32996202)
- [4-(6-bromo-1,3-benzodioxol-5-yl)-3a,4,5,9b-3H-cyclopenta(c)quinoline co-treated with bisphenol A] results in increased cholesterol biosynthetic process, in Leydig Cells, Cell Line (PMID 31126612)
- [4-(6-bromo-1,3-benzodioxol-5-yl)-3a,4,5,9b-3H-cyclopenta(c)quinoline co-treated with Estradiol] results in increased cholesterol biosynthetic process, in Leydig Cells, Cell Line (PMID 31126612)
- 4-(6-bromo-1,3-benzodioxol-5-yl)-3a,4,5,9b-3H-cyclopenta(c)quinoline inhibits the reaction [1-(4-(6-bromobenzo(1,3)dioxol-5-yl)-3a,4,5,9b-tetrahydro-3H-cyclopenta(c)quinolin-8-yl)ethanone inhibits the reaction [[Oxygen affects endoplasmic reticulum calcium ion homeostasis] which results in increased export of Calcium]], in Retina, Astrocytes, Cells, Cultured, Endoplasmic Reticulum (PMID 32996202)
- 4-(6-bromo-1,3-benzodioxol-5-yl)-3a,4,5,9b-3H-cyclopenta(c)quinoline results in increased lipid droplet formation, in Leydig Cells, Cell Line (PMID 31126612)
- 4-(6-bromo-1,3-benzodioxol-5-yl)-3a,4,5,9b-3H-cyclopenta(c)quinoline inhibits the reaction [bisphenol AF results in increased positive regulation of cardiac muscle hypertrophy], in Myocytes, Cardiac (PMID 31981723)
- [Fulvestrant co-treated with 4-(6-bromo-1,3-benzodioxol-5-yl)-3a,4,5,9b-3H-cyclopenta(c)quinoline co-treated with 4,4'-bisphenol F] results in increased positive regulation of cell population proliferation, in Spermatocytes, Cell Line (PMID 30196065)
- [Fulvestrant co-treated with 4-(6-bromo-1,3-benzodioxol-5-yl)-3a,4,5,9b-3H-cyclopenta(c)quinoline co-treated with bisphenol S] results in increased positive regulation of cell population proliferation, in Spermatocytes, Cell Line (PMID 30196065)
- [4-(6-bromo-1,3-benzodioxol-5-yl)-3a,4,5,9b-3H-cyclopenta(c)quinoline co-treated with Estradiol] results in increased progesterone secretion, in Leydig Cells, Cell Line (PMID 31126612)
- 4-(6-bromo-1,3-benzodioxol-5-yl)-3a,4,5,9b-3H-cyclopenta(c)quinoline results in increased progesterone secretion, in Leydig Cells, Cell Line (PMID 31126612)
- 4-(6-bromo-1,3-benzodioxol-5-yl)-3a,4,5,9b-3H-cyclopenta(c)quinoline results in increased protein export from nucleus, in Leydig Cells, Cell Line, Cytoplasm (PMID 31126612)
- [4-(6-bromo-1,3-benzodioxol-5-yl)-3a,4,5,9b-3H-cyclopenta(c)quinoline results in increased protein export from nucleus] which affects the localization of ESRRB protein, in Leydig Cells, Cell Line, Cytoplasm (PMID 31126612)
- [4-(6-bromo-1,3-benzodioxol-5-yl)-3a,4,5,9b-3H-cyclopenta(c)quinoline results in increased protein export from nucleus] which affects the localization of ESRRG protein, in Leydig Cells, Cell Line, Cytoplasm (PMID 31126612)
- 4-(6-bromo-1,3-benzodioxol-5-yl)-3a,4,5,9b-3H-cyclopenta(c)quinoline inhibits the reaction [1-(4-(6-bromobenzo(1,3)dioxol-5-yl)-3a,4,5,9b-tetrahydro-3H-cyclopenta(c)quinolin-8-yl)ethanone inhibits the reaction [Oxygen affects regulation of inositol 1,4,5-trisphosphate-sensitive calcium-release channel activity]], in Retina, Astrocytes, Cells, Cultured (PMID 32996202)
- [4-(6-bromo-1,3-benzodioxol-5-yl)-3a,4,5,9b-3H-cyclopenta(c)quinoline co-treated with Fulvestrant] affects the reaction [bisphenol A affects regulation of neuronal signal transduction], in Embryo, Mammalian, Nose, Neurons, Cells, Cultured (PMID 26934298)
- [Fulvestrant co-treated with 4-(6-bromo-1,3-benzodioxol-5-yl)-3a,4,5,9b-3H-cyclopenta(c)quinoline] inhibits the reaction [Estradiol affects regulation of neuronal signal transduction], in Embryo, Mammalian, Nose, Neurons, Cells, Cultured (PMID 26934298)
